D-xylulose (Homo sapiens): relations recorded in HumanCyc
These relations were computed from reaction records, so a cited paper may support only one of the underlying steps.

D-xylulose is produced from xylitol [PMID 2691249, 3365415, 6821187, 8487505, 12962626].
D-xylulose is used to produce D-xylulose 5-phosphate(2-) [PMID 23179721].